Automatic matches of the figure's words to Homo sapiens gene names (unchecked): IGF1, TNF, FAS, BAD, BID, BAX, HRK

Caption: The Metacore™ apoptosis signaling pathway relating to mitochondrial proteins. Bars indicate the degree of up- or downregulation of the gene target relative to HUVEC cells; means decreased gene expression. means increased gene expression; height of bars corresponds to the change value. Numbers in symbols indicate: 1 LN18, 2 Daoy cell lines; number of asterisks reflects the statistical significance of the p value (* p < 0.05, ** p < 0.01, *** p < 0.001)
Paper: Apoptosis-related gene expression in glioblastoma (LN-18) and medulloblastoma (Daoy) cell lines. Iwona Wybranska, et al. Hum Cell. 2013;26(4):137-148. PMC3844829, F3
Pathway figure: Metacore™ apoptosis signaling pathway relating to mitochondrial proteins
